Organism: Coxiella burnetii (strain CbuK_Q154) (Coxiella burnetii (strain Q154))

Sub-pathway: L-serine from 3-phospho-D-glycerate
Step 2 of 3: Phosphoserine aminotransferase, gene serC (CbuK_1311), UniProt B6J893, EC 2.6.1.52
  O-phospho-L-serine + 2-oxoglutarate = 3-phosphooxypyruvate + L-glutamate [RHEA:14329]
  4-(phosphooxy)-L-threonine + 2-oxoglutarate = (R)-3-hydroxy-2-oxo-4-phosphooxybutanoate + L-glutamate [RHEA:16573]
  Cofactors: pyridoxal 5'-phosphate
  Location: Cytoplasm
  Evidence for the pathway: by sequence model

Pathway: L-serine biosynthesis (amino-acid biosynthesis) in Coxiella burnetii (strain CbuK_Q154) (Coxiella burnetii (strain Q154)).
